A human disease entry

This disease is Arima syndrome.
KEGG disease H01811
Category: Congenital malformation

Arima syndrome (AS) is a rare autosomal recessive disease characterized by severe psychomotor retardation, dysmorphic face, nystagmus, retinopathy, cystic kidney disease, and brain malformation. AS shares clinical and neuroradiological features with Joubert syndrome and related disorders, that is called ciliopathy. On brain magnetic resonance imaging (MRI), AS shows characteristic anomalies of the brainstem and cerebellum, such as the molar tooth sign (deformity of the brainstem isthmus and superior cerebellar peduncles) and cerebellar vermis hypoplasia.

Parent group:
* Joubert syndrome and related disorders

Classification:
* Human diseases in ICD-11 classification > 20 Developmental anomalies > Multiple developmental anomalies or syndromes > LD20  Syndromes with central nervous system anomalies as a major feature

Cross-references:
* ICD-11: LD20.0Y
* MeSH: C537430
* OMIM: 243910

References:
* Itoh M et al. Nationwide survey of Arima syndrome: revised diagnostic criteria from epidemiological analysis. Brain Dev 36:388-93 (2014) doi:10.1016/j.braindev.2013.06.005
* Takahashi K et al. Interstitial deletion of 13q14.13-q32.3 presenting with Arima syndrome and bilateral retinoblastoma. Brain Dev 33:353-6 (2011) doi:10.1016/j.braindev.2010.06.014
* Parisi M and Glass I. Joubert Syndrome and Related Disorders GeneReviews (1993)
